Caption: Specific regulatory action of NRF2 on metabolic changes in the different stages of prostate cancer progression. (A). In normal prostate epithelium, NRF2 and ROS levels are low, and cells use glycolysis for energy production with a low basal level of oxidative phosphorylation (OXPHOS). (B). In the initiation of prostate cancer (PCa), cells slowly shift to OXPHOS to produce most of the required energy. Glycolysis remains in a lower level. At this stage, radiotherapy (RT), and androgen deprivation therapy (ADT) begin. Both RT and ADT increase ROS to kill the cancer cells. Therefore, before RT and ADT, the use of a NRF2 activator may reduce basal ROS levels of the cells and push them to non-transformed mode of metabolism. After initial cell death due to RT and ADT, surviving PCa cells adapt to a high ROS environment and NRF2 levels increase in the PCa cells. (C). In advanced stages PCa, cells fully use OXPHOS, reduce glycolysis and after chemotherapy they begin using lipids as another energy source (smaller font size as cells do not depend on lipid only). Overactivation of OXPHOS produces more ROS and NRF2 levels increases. The use of NRF2 inhibitors as a therapeutic molecule will inhibit PCa cell growth in a high ROS environment. (D). In the metastatic therapy resistant PCa, cells reactivate glycolysis by noncanonical reactivation of AR signaling. In this high energy demanding stage, PCa cells use glycolysis, OXPHOS, and lipid metabolism to survive (bigger font size as lipid utilization increased). Cells are dependent on NRF2 to combat ROS. In this stage, use of NRF2 inhibitors along with conventional OXPHOS and lipid pathway inhibitors with chemotherapeutic agents may be useful to control therapy resistant PCa growth and increase therapy efficacy.
Paper: NRF2: A crucial regulator for mitochondrial metabolic shift and prostate cancer progression. Brigitta Buttari, et al. Front Physiol. 2022;13:989793. PMC9540504, F3
Pathway figure: NRF2: A crucial regulator for mitochondrial metabolic shift and prostate cancer progression
